A drug

[Properties]
- Formula: C29H41F2N5O
- Exact mass: 513.3279
- Mol weight: 513.66

[Efficacy]
- Antiviral, CCR5 antagonist

[Diseases]
- HIV-1 infection (CCR5-tropic)

[Targets]
- CCR5 (CD195)

[Pathways of the targets]
- Viral life cycle - HIV-1 (hsa03250)
- Cytokine-cytokine receptor interaction (hsa04060)
- Viral protein interaction with cytokine and cytokine receptor (hsa04061)
- Chemokine signaling pathway (hsa04062)
- Endocytosis (hsa04144)
- Human immunodeficiency virus 1 infection (hsa05170)

[Metabolism]
- Enzyme: CYP3A4

[Class]
- Antiviral
- DG03107  Anti-HIV agent
- Metabolizing enzyme substrate
- DG01633  CYP3A/CYP3A4 substrate
- DG02913  CYP3A4 substrate

The drug described above: Maraviroc (JAN/INN)
KEGG drug D06670
Also called: Selzentry (TN)

[Classification]
- Anatomical Therapeutic Chemical (ATC) classification > J ANTIINFECTIVES FOR SYSTEMIC USE > J05 ANTIVIRALS FOR SYSTEMIC USE > J05A DIRECT ACTING ANTIVIRALS > J05AX Other antivirals > J05AX09 Maraviroc
- USP drug classification > Antivirals > Anti-HIV Agents, Other > Maraviroc
- Therapeutic category of drugs in Japan > 6  Agents against pathologic organisms and parasites > 62  Chemotherapeutics > 625  Antivirals > 6250  Antivirals
- Drug groups > Antiviral > DG03107  Anti-HIV agent
- Drug groups > Metabolizing enzyme substrate > DG01633  CYP3A/CYP3A4 substrate > DG02913  CYP3A4 substrate
- Drug classes > Antiviral > DG03107  Anti-HIV agent
- Target-based classification of drugs > Signaling molecules and receptors > Cytokine receptors > Chemokine receptors > CCR5 (CD195)
- Antimicrobials > Antivirals > Entry, fusion or uncoating inhibitor > CCR5 antagonist
- Antimicrobials abbreviations > Antivirals > Entry, fusion or uncoating inhibitor > CCR5 antagonist
- New drug approvals in the USA [br08319.html] > New molecular entities and new therapeutic biological products
- New drug approvals in Europe [br08329.html] > European public assessment reports (EPAR) authorised medicine
- New drug approvals in Japan [br08318.html] > Drugs with new active ingredients
- New drug approvals in the USA, Europe and Japan [br08328.html] > Approval dates by FDA, EMA and PMDA
- Drug metabolizing enzymes and transporters [br08309.html] > Drug metabolizing enzymes
- Pharmacogenomic biomarkers [br08341.html] > Pathogen genome variants in infectious disease treatments

[Comment]
- Therapeutic category: 6250
- ATC code: J05AX09
- Product: D06670<JP/US>

[Cross-references]
- CAS: 376348-65-1
- PubChem: 47208321
- ChEBI: 63608
- LigandBox: D06670
